FADS2 (Homo sapiens): relations recorded in Comparative Toxicogenomics Database
Pathway Commons computed the links between genes from records about chemicals. Many just mean that two genes share a chemical or a treatment in the cited papers.

FADS2 catalyses a step that precedes the step catalysed by AGT [PMID 11916926, 16003179]; LPL [PMID 11916926, 15910848]; PPARD [PMID 11916926, 29289645].
FADS2 changes the state of CASP3 [PMID 11916926]; GHRL [PMID 11916926, 15998659]; PPY [PMID 11916926, 15998659]; PYY [PMID 11916926, 15998659].
FADS2 controls production of cholesteryl ester [PMID 11916926]; phospholipid [PMID 11916926]; triglyceride [PMID 11916926].
FADS2 has its expression controlled by FGF2 [PMID 37664457]; INS [PMID 28628672].
FADS2 is affected by 1,1,1-Trichloro-2-(o-chlorophenyl)-2-(p-chlorophenyl)ethane [PMID 18204070]; 17beta-estradiol [PMID 20823114, 22574217, 23557687]; 2,3,7,8-tetrachlorodibenzodioxine [PMID 18796159, 21724226, 21998131, 26238291, 26290441, 28213091 and 2 more]; 2-palmitoylglycerol [PMID 37199045]; 3-isobutyl-1-methyl-7H-xanthine [PMID 28628672]; 4,4'-sulfonyldiphenol [PMID 34186270]; 5-azacytidine [PMID 20823114]; Arsenic [PMID 35994080]; Di-n-hexyl phthalate [PMID 33043605]; Ganoderic acid A [PMID 29852127]; N(alpha)-methyl-L-tryptophan [PMID 31054353]; Yessotoxin [PMID 30679557]; acrylamide [PMID 32763439]; aflatoxin B1 [PMID 19770486, 27153756, 30157460]; all-trans-retinoic acid [PMID 21123845, 33167477]; amiodarone [PMID 19483382, 21123845, 29248575]; arachidonic acid [PMID 21457203]; benzo[a]pyrene [PMID 19770486, 26238291, 27901495]; benzo[a]pyrene diol epoxide I [PMID 20382639]; bisphenol A [PMID 21786754, 23557687, 25270620, 26364221, 29275510, 30903817 and 5 more]; bisphenol F [PMID 28628672]; bortezomib [PMID 20977926]; bucladesine [PMID 20823114]; butanal [PMID 26079696]; carbamazepine [PMID 21123845].
FADS2 is affected by chrysin [PMID 20816778]; cisplatin [PMID 27392435, 27594783]; cobalt dichloride [PMID 19320972, 19376846]; crizotinib [PMID 23707608]; dexamethasone [PMID 28628672]; fluoxetine [PMID 37386098]; genistein [PMID 20816778]; indometacin [PMID 28628672]; isoflavones [PMID 17374662]; isotretinoin [PMID 20436886]; ivermectin [PMID 32959892]; linoleic acid [PMID 21457203]; medroxyprogesterone acetate [PMID 20823114]; methyl methanesulfonate [PMID 23649840]; methylarsonous acid [PMID 24625837]; nickel atom [PMID 24768652]; paracetamol [PMID 21420995, 33387578]; perfluorooctanoic acid [PMID 26879310, 32068100]; phenethyl isothiocyanate [PMID 26678675]; potassium chromate [PMID 22714537]; progesterone [PMID 18070364, 20631399, 23012394]; silicon dioxide [PMID 25895662]; sunitinib [PMID 23707608, 31533062]; testosterone [PMID 21457203]; thimerosal [PMID 27188386].
FADS2 is affected by torkinib [PMID 30679557]; trichostatin A [PMID 27188386]; troglitazone [PMID 11916926, 28973697]; urethane [PMID 28818685]; valproic acid [PMID 21427059, 23179753, 25979313, 27188386, 28001369, 29154799]; vorinostat [PMID 27188386]; zoledronic acid [PMID 24714768].